enabled by GLR1 Scer
GO-CAM causal activity model. Organism: Saccharomyces cerevisiae S288C.

Other statements:
- GLR1 (located in peroxisome) [direct assay: PMID 36164978]

Gene products: GLR1